atonal protein 8
KEGG ortholog K09084
Symbol: ATOH8

Functional classification:
  KEGG Orthology (KO) > Brite Hierarchies > Protein families: genetic information processing > Transcription factors
  Transcription factors > Eukaryotic type > Basic helix-loop-helix (bHLH) > Tal/Twist/Atonal/Hen, Atonal

Genes in model organisms:
  Homo sapiens (human): ATOH8
  Mus musculus (house mouse): Atoh8
  Drosophila melanogaster (fruit fly): net
  Rattus norvegicus (rat): Atoh8
  Danio rerio (zebrafish): atoh8

References:
  Patel N et al. The transcription factor ATOH8 is regulated by erythropoietic activity and regulates HAMP transcription and cellular pSMAD1,5,8 levels. Br J Haematol 164:586-96 (2014) doi:10.1111/bjh.12649
